Organism: Homo sapiens
Category: Metabolic

Compounds and other labels in the diagram:
Amino acids; Protein

Pathway: Abagovomab Drug Metabolism (SMP0130072)